Category: Trp Cation Channel Auxiliary Subunit, InaF (InaF)
Organism: Homo sapiens
Source: TCDB, family

Members (2):
INAFM1, INAFM2